Organism: Macaca mulatta (Rhesus macaque)

Member: 3 beta-hydroxysteroid dehydrogenase/Delta 5-->4-isomerase type 1, gene HSD3B1, UniProt P27365, EC 1.1.1.145, 1.1.1.270, 1.1.1.210, 5.3.3.1
  a 3beta-hydroxy-Delta(5)-steroid + NAD(+) = a 3-oxo-Delta(5)-steroid + NADH + H(+) [RHEA:24076]
  pregnenolone + NAD(+) = pregn-5-ene-3,20-dione + NADH + H(+) [RHEA:43924]
  3beta-hydroxyandrost-5-en-17-one + NAD(+) = androst-5-ene-3,17-dione + NADH + H(+) [RHEA:43932]
  androst-5-en-3beta,17beta-diol + NAD(+) = 17beta-hydroxy-androst-5-en-3-one + NADH + H(+) [RHEA:56932]
  a 3beta-hydroxysteroid + NADP(+) = a 3-oxosteroid + NADPH + H(+) [RHEA:34787]
  5alpha-androstane-3beta,17beta-diol + NADP(+) = 17beta-hydroxy-5alpha-androstan-3-one + NADPH + H(+) [RHEA:16297]
  3beta-hydroxy-5alpha-androstan-17-one + NADP(+) = 5alpha-androstan-3,17-dione + NADPH + H(+) [RHEA:56916]
  a 3-oxo-Delta(5)-steroid = a 3-oxo-Delta(4)-steroid [RHEA:14709]
  pregn-5-ene-3,20-dione = progesterone [RHEA:43928]
  androst-5-ene-3,17-dione = androst-4-ene-3,17-dione [RHEA:43936]
  17beta-hydroxy-androst-5-en-3-one = testosterone [RHEA:56936]
  5alpha-androstane-3beta,17beta-diol + NAD(+) = 17beta-hydroxy-5alpha-androstan-3-one + NADH + H(+) [RHEA:42184]
  Location: Endoplasmic reticulum membrane; Single-pass membrane protein. Mitochondrion membrane; Single-pass membrane protein
  Function: A bifunctional enzyme responsible for the oxidation and isomerization of 3beta-hydroxy-Delta(5)-steroid precursors to 3-oxo-Delta(4)-steroids, an essential step in steroid hormone biosynthesis. Specifically catalyzes the conversion of pregnenolone to progesterone, 17alpha-hydroxypregnenolone to 17alpha-hydroxyprogesterone, dehydroepiandrosterone (DHEA) to 4-androstenedione and androstenediol to testosterone. Additionally, catalyzes the interconversion between 3beta-hydroxy and 3-oxo-5alpha-androstane steroids controlling the bioavalability of the active forms. Specifically converts dihydrotestosterone to its inactive form 5alpha-androstanediol, that does not bind androgen receptor/AR. Also converts androstanedione, a precursor of testosterone and estrone, to epiandrosterone. Expected to use NAD(+) as preferred electron donor for the 3beta-hydroxy-steroid dehydrogenase activity and NADPH for the 3-ketosteroid reductase activity.
  Evidence for the pathway: by similarity

Pathway: Steroid metabolism in Macaca mulatta (Rhesus macaque).
